FEN1
Organism: Homo sapiens
Identifier: P39748
Protein name: Flap endonuclease 1

Regulation collected from pathway and interaction resources:
1. PCNA (DNA sliding clamp PCNA) activates FEN1 [BioGRID, DIP, ELM, HINT, HPRD, IntAct, LMPID, Lit-BM-17, SPIKE, Wang; PMID 15616578, 22592530, 24728180, 39578540, 9305916, 15576034, 26751069, 8668533, 28073635, 3113402, 9178907, 11313979, 11430825, 11601988, 12853968, 14657243, 26496610, 26688547, 29997244, 30184152, 31467278, 32111820, 33961781, 35271311, 36539424, 8876181, 9545252, 9705499, 1477073, 7673186, 18692475, 26030842, 28514442, 31515488, 16216273, 17115032, 22556262, 22606318, 24958773, 26186194, 16189514, 16326861, 19153658]
2. BLM (RecQ-like DNA helicase BLM) activates FEN1 [ACSN, HINT, HPRD, IntAct, Lit-BM-17, SPIKE; PMID 16697054, 18931676, 19622404, 19686080, 19772495, 19847258, 22266823, 22657828, 22973052, 23253856, 24089143, 24095737, 14688284, 16326861, 12356323, 17145710]
3. CDK1 (Cyclin-dependent kinase 1) inhibits FEN1 [HPRD, PhosphoPoint, PhosphoSite, SIGNOR, Sparser, iPTMnet, phosphoELM; PMID 12853968, 18443037, 20729856, 22749529, 33770148, 20929870, 33827468]
4. CDK2 (Cyclin-dependent kinase 2) acts on FEN1 [HPRD, PhosphoPoint, REACH, SPIKE, dbPTM; PMID 12853968, 20729856, 20929870, 23451868, 32743345, 33827468, 16189514]
5. WRN (Bifunctional 3'-5' exonuclease/ATP-dependent helicase WRN) activates FEN1 [HINT, HPRD, IntAct, Lit-BM-17, SPIKE, Wang; PMID 11598021, 14657243, 14688284, 16326861, 12356323, 10893179, 17145710]
6. EP300 (Histone acetyltransferase p300) inhibits FEN1 [HINT, HPRD, HPRD-phos, SPIKE; PMID 11430825, 16326861, 19608861]
7. APC (Adenomatous polyposis coli protein) inhibits FEN1 [SPIKE; PMID 15548520, 17176113]
8. CCNA2 (Cyclin-A2) activates FEN1 [Sparser, Wang; PMID 20929870]
9. CDKN1A (Cyclin-dependent kinase inhibitor 1) inhibits FEN1 [SPIKE; PMID 17129767]
10. PRMT5 (Protein arginine N-methyltransferase 5) acts on FEN1 [dbPTM; PMID 20729856]
11. RECQL4 (ATP-dependent DNA helicase Q4) activates FEN1 [SPIKE; PMID 19567405]
12. RPA1 (Replication protein A 70 kDa DNA-binding subunit) activates FEN1 [SPIKE; PMID 15592449]
13. Signalling regulators without a cited paper, each acts on FEN1: CHEK1 [HPRD, PhosphoSite, iPTMnet]
14. E2F4 (Transcription factor E2F4) induces transcription of FEN1 [DoRothEA-A, ENCODE-proximal, HTRIdb, PAZAR, RegNetwork, TRED, DoRothEA confidence A; PMID 17531812]
15. ESR2 (Estrogen receptor beta) induces transcription of FEN1 [HTRI, HTRIdb, DoRothEA confidence D; PMID 20034404]
16. TP53 (Cellular tumor antigen p53) induces transcription of FEN1 [ExTRI, NTNU.Curated; PMID 16103874]
17. ZNF143 (Zinc finger protein 143) induces transcription of FEN1 [ExTRI, NTNU.Curated; PMID 17297437]
18. hsa-miR-24-3p targets the mRNA of FEN1 [miR2Disease, miRTarBase, miRecords; PMID 19748357]
19. Small molecules without a cited paper, each acts on FEN1: 11296583, 4212, 42890 [CancerDrugsDB]
20. Methylation at Arg19 by PRMT5 [dbPTM]
21. Methylation at Arg100 by PRMT5 [dbPTM]
22. Methylation at Arg104 by PRMT5 [dbPTM]
23. Phosphorylation at Ser187 by CDK2 [REACH, dbPTM; PMID 20729856, 20929870, 23451868, 32743345, 33827468]; CDK1 [HPRD, KEA, PhosphoSite, SIGNOR, Sparser, phosphoELM; PMID 12853968, 20929870, 33827468]
24. Methylation at Arg192 by PRMT5 [dbPTM; PMID 20729856]
25. Phosphorylation at Thr195 by CHEK1 [HPRD, PhosphoSite]
26. Acetylation at Lys354 by EP300 [HPRD; PMID 11430825]
27. Acetylation at Lys375 by EP300 [HPRD; PMID 11430825, 19608861]
28. Acetylation at Lys377 by EP300 [HPRD; PMID 11430825]
29. Acetylation at Lys380 by EP300 [HPRD; PMID 11430825]
30. Binding partners, no direction known: ARHGDIA [HPRD, SPIKE; PMID 16169070]; EEF1G [HPRD, SPIKE; PMID 16169070]; HMGB1 [SPIKE; PMID 17803946]; HNRNPA1 [HPRD, Lit-BM-17, SPIKE; PMID 14690413, 16189514]; NEIL1 [SPIKE; PMID 18662981]; RAD1 [BioGRID, HPRD; PMID 15556996, 16216273]; WDR4 [DIP, IntAct; PMID 26751069]

Intercellular roles and location: intracellular